ZNF280B: pathway-derived functional interactions
Reactome functional interaction network. Organism: Homo sapiens.

- ZNF280B is acted on by [expression control] CTCF, CTCFL, EGR1, EP300, ETS1, FOSL1, GATA2, IRF1, JUN, MAFK, MXI1, MYC, NRF1, RAD21, SIN3A, SMARCB1, SP1, USF2, ZBTB7A, ZNF274.